A lipid-related gene of Arabidopsis thaliana (LIPID MAPS Proteome Database).

EC Number: 2.7.10.1
Summary: Similar to BRI, brassinosteroid receptor protein.
Catalytic Activity: ATP + a protein = ADP + a phosphoprotein.
Catalytic Activity: ATP + a [protein]-L-tyrosine = ADP + a [protein]-L-tyrosine phosphate. {ECO:0000255 PROSITE- ProRule:PRU10027}.
Function: Receptor with a dual specificity kinase activity acting on both serine/threonine- and tyrosine-containing substrates. Binds brassinolide. Regulates, in response to brassinosteroid binding, a signaling cascade involved in plant development. May be involved in cell growth and vascular differentiation. {ECO:0000269 PubMed:15486337}.
Ptm: Autophosphorylated on Tyr and Thr residues.
Similarity: Belongs to the protein kinase superfamily. Ser/Thr protein kinase family. {ECO:0000255 PROSITE-ProRule:PRU00159}.
Similarity: Contains 1 protein kinase domain. {ECO:0000255 PROSITE-ProRule:PRU00159}.
Similarity: Contains 24 LRR (leucine-rich) repeats. {ECO:0000305}.
Subcellular Location: Cell membrane {ECO:0000269 PubMed:15486337}; Single-pass type I membrane protein {ECO:0000269 PubMed:15486337}.
Tissue Specificity: Predominantly expressed in vascular tissues. Expressed only during postembryonic development with a very discrete pattern of expression, preferentially in the two protophloem cell files at the elongation zone of the root. The expression in these two cell files attenuates as the phloem cells differentiate in the upper root. In cotyledons and leaves, it is expressed in phloem cells, starting at the cotyledons and shoot apex, moving toward the basal part of the leaves, where the expression is weak. Expressed in the secondary and tertiary veins and in the upper part of the cotyledons and leaves. Weakly or not expressed in the inflorescence stems. Has some complementary expression with BRL1. {ECO:0000269 PubMed:15486337}.
GO function: ATP binding (IEA); protein serine/threonine kinase activity (IEA); steroid binding (IEA); transmembrane receptor protein tyrosine kinase activity (IEA)
GO component: integral component of membrane (IEA); plasma membrane (IDA)
Domains: Concanavalin A-like lectin/glucanase domain; Leucine-rich repeat; Leucine-rich repeat-containing N-terminal, type 2; Protein kinase domain; Protein kinase, ATP binding site; Protein kinase-like domain; Serine/threonine-protein kinase, active site

This is BRL3, receptor-like protein kinase BRI1-like 3 (Arabidopsis thaliana).